Compound: 3-Nitro-L-tyrosine
KEGG compound C22981

## Reactions
  Met-Arg-Tyr-Leu-His + Nitric oxide + Oxygen + Reduced ferredoxin + H+ <=> Met-Arg-(3-NO2)-Tyr-Leu-His + H2O + Oxidized ferredoxin (R13422, EC 1.14.15.42)
